Fructose-like phosphotransferase enzyme IIB component 3 (frwD, b3953, UniProt P32676); also called PTS system fructose-like EIIB component 3

Organism: Escherichia coli K-12 MG1655
EC: 2.7.1.202
Location: Cytoplasm (Potential)
General function: Involved in sugar:hydrogen symporter activity
Specific function: The phosphoenolpyruvate-dependent sugar phosphotransferase system (sugar PTS), a major carbohydrate active -transport system, catalyzes the phosphorylation of incoming sugar substrates concomitantly with their translocation across the cell membrane

Reactions
Protein EIIB N(pi)-phospho-L-histidine/cysteine + Sucrose => protein EIIB + sugar phosphate (PMID 22102590)
Protein N(pi)-phospho-L-histidine + Sugar <=> Protein histidine + Sugar phosphate (R03076)

Pathways
Amino sugar and nucleotide sugar metabolism (ec00520); Ascorbate and aldarate metabolism (ec00053); Fructose and mannose metabolism (ec00051); Galactose metabolism (ec00052); Glycolysis / Gluconeogenesis (ec00010); Metabolic pathways (eco01100); Microbial metabolism in diverse environments (ec01120); Pentose phosphate pathway (ec00030); Starch and sucrose metabolism (ec00500)

Metabolites
Sucrose

Gene Ontology
Component: cell part; membrane
Function: carbohydrate transmembrane transporter activity; cation transmembrane transporter activity; cation:sugar symporter activity; ion transmembrane transporter activity; protein-N(PI)-phosphohistidine-sugar phosphotransferase activity; solute:cation symporter activity; substrate-specific transmembrane transporter activity; sugar:hydrogen symporter activity; transmembrane transporter activity; transporter activity
Process: carbohydrate transport; establishment of localization; phosphoenolpyruvate-dependent sugar phosphotransferase system; transport

References
PMID 8265357, PMID 9278503, PMID 16738553, PMID 7773398